SIRPA: innate immunity interactions
Curated in InnateDB. Organism: Homo sapiens.

- SIRPA interacts with CD47 (physical association). solid phase assay, fibroblast, kidney, PMID 17070842; anti tag coimmunoprecipitation, leukocyte, polymorphonuclear leukocyte, PMID 16081415
- SIRPA interacts with Jak2 (physical association). coimmunoprecipitation, fibroblast, kidney, PMID 9507023